# SPANX family
Organism: Homo sapiens
Source: HGNC, mainclass

Members (9):
1. SPANXA1, SPANXB1, SPANXC, SPANXD, SPANXN1, SPANXN2, SPANXN3, SPANXN4, SPANXN5